MNXR141065: flavin-containing monooxygenase

Reaction: H(+) (MNXM1) + methimazole (MNXM3302) + O2 (MNXM735438) + NADPH (MNXM738702) = NADP(+) (MNXM5) + methimazole S-oxide (MNXM61641) + H2O (WATER)
Mass and charge balanced.
EC numbers: 1.14.13.8 (flavin-containing monooxygenase)

The same reaction in each source database:
- SABIO-RK 11503: H+ + NADPH + O2 + Methimazole = H2O + NADP+ + Methimazole S-oxide
